RAD54B+RAD54L
Organism: Homo sapiens
Identifier: complex of Q92698_Q9Y620

Regulation collected from pathway and interaction resources:
1. Signalling regulators without a cited paper, each activates RAD54B+RAD54L: RAD51B+RAD51C+RAD51D+XRCC2, RAD51C+XRCC3 [KEGG-MEDICUS]

Intercellular roles and location: intracellular